A lipid-related gene of Arabidopsis thaliana (LIPID MAPS Proteome Database).

GO function: phosphoric diester hydrolase activity (IEA)
GO process: lipid metabolic process (IEA)
Domains: PLC-like phosphodiesterase, TIM beta/alpha-barrel domain; Phospholipase C, phosphatidylinositol-specific , X domain

Together, these records describe AT4G38690, 1-phosphatidylinositol phosphodiesterase-related protein (Arabidopsis thaliana).